Ortholog: spermidine synthase
KEGG ortholog K00797
Symbol: speE, SRM, SPE3
EC: 2.5.1.16

Reactions catalysed:
S-Adenosylmethioninamine + Putrescine <=> 5'-Methylthioadenosine + Spermidine (R01920)
S-Adenosylmethioninamine + Cadaverine <=> 5'-Methylthioadenosine + Aminopropylcadaverine (R08359)

Pathways:
Cysteine and methionine metabolism (map00270)
Arginine and proline metabolism (map00330)
Glutathione metabolism (map00480)
Metabolic pathways (map01100)
Biosynthesis of secondary metabolites (map01110)

Modules:
Methionine salvage pathway (M00034)
Polyamine biosynthesis, arginine => agmatine => putrescine => spermidine (M00133)

Functional classification:
Enzymes > 2. Transferases > 2.5  Transferring alkyl or aryl groups, other than methyl groups > 2.5.1  Transferring alkyl or aryl groups, other than methyl groups (only sub-subclass identified to date) > 2.5.1.16  spermidine synthase

Genes in model organisms:
Homo sapiens (human): SRM
Mus musculus (house mouse): Srm
Drosophila melanogaster (fruit fly): SpdS
Caenorhabditis elegans (nematode): spds-1
Saccharomyces cerevisiae (budding yeast): SPE3
Arabidopsis thaliana (thale cress): SPDS1, SPDS2, SPDS3
Escherichia coli K-12 MG1655: speE
Bacillus subtilis subsp. subtilis 168: speE
Rattus norvegicus (rat): 120101528, Srm
Danio rerio (zebrafish): srm
Schizosaccharomyces pombe (fission yeast): srm1
Oryza sativa japonica (Japanese rice): 4328910, 4341195, OsJ_23928
Mycobacterium tuberculosis H37Rv: speE
Pseudomonas aeruginosa PAO1: speE, PA4774

Cross-references:
COG: COG0421
GO: 0004766

References:
Korolev S et al. The crystal structure of spermidine synthase with a multisubstrate adduct inhibitor. Nat Struct Biol 9:27-31 (2002) doi:10.1038/nsb737
